MNXR149562: alpha-Pinene monooxygenase

Reaction: (1S,5S)-alpha-pinene (MNXM1364659) + O2 (MNXM735438) + 2 e(-) (MNXM861) = pinocarveol (MNXM6386) + H2O (WATER)
Not balanced or not checked.
Compounds:
- (1S,5S)-alpha-pinene (MNXM1364659; chebi:28660), C10H16, charge 0, SMILES CC1=CC[C@H]2C[C@@H]1C2(C)C
- O2 (MNXM735438; chebi:15379), O2, charge 0, SMILES O=O
- e(-) (MNXM861; chebi:10545)
- pinocarveol (MNXM6386; chebi:26137), C10H16O, charge 0, SMILES C=C1C(O)CC2CC1C2(C)C
- H2O (WATER; mnx:WATER), H2O, charge 0, SMILES [H]O[H]
EC numbers: 1.14.-.-

The same reaction in each source database:
- ModelSEED rxn14086 (alpha-Pinene monooxygenase; R06404): O2 + 2 H+ + alpha-Pinene + 2 e- = H2O + Pinocarveol
- ModelSEED rxn15611 (alpha-Pinene monooxygenase; R06404): O2 + 2 H+ + alpha-Pinene + 2 e- = H2O + Pinocarveol
